# dolichyl-diphosphate---polyphosphate phosphotransferase
EC 2.7.4.20
Class: Transferases > Transferring phosphorus-containing groups > Phosphotransferases with a phosphate group as acceptor
Systematic name: dolichyl-diphosphate:polyphosphate phosphotransferase
Also called: dolichylpyrophosphate:polyphosphate phosphotransferase

Reaction:
  dolichyl diphosphate + (phosphate)n = dolichyl phosphate + (phosphate)n+1

Reactions in KEGG:
  Dolichyl diphosphate + Polyphosphate <=> Dolichyl phosphate + Polyphosphate (R02186)

Substrates:
  dolichyl diphosphate; (phosphate)n

Products:
  dolichyl phosphate; (phosphate)n+1

History:
  EC 2.7.4.20 created 1989

References:
  Naumov AV et al. Two pathways of dephosphorylation of dolichyl diphosphate in yeasts. Biochemistry (Mosc) 50:551-556 (1985)
